Organism: Legionella pneumophila (strain Corby)

Sub-pathway: L-glutamate 5-semialdehyde from L-glutamate
Step 2 of 2: Gamma-glutamyl phosphate reductase, gene proA (LPC_1035), UniProt A5ICA4, EC 1.2.1.41
  L-glutamate 5-semialdehyde + phosphate + NADP(+) = L-glutamyl 5-phosphate + NADPH + H(+) [RHEA:19541]
  Location: Cytoplasm
  Function: Catalyzes the NADPH-dependent reduction of L-glutamate 5-phosphate into L-glutamate 5-semialdehyde and phosphate. The product spontaneously undergoes cyclization to form 1-pyrroline-5-carboxylate.
  Evidence for the pathway: by sequence model

Pathway: L-proline biosynthesis (amino-acid biosynthesis) in Legionella pneumophila (strain Corby).
